Thiamine diphosphate biosynthesis in Anaplasma marginale (strain St. Maries)

Class: Cofactor biosynthesis

Member: Phosphomethylpyrimidine synthase, gene thiC (AM440), UniProt Q5PB42, EC 4.1.99.17
  5-amino-1-(5-phospho-beta-D-ribosyl)imidazole + S-adenosyl-L-methionine = 4-amino-2-methyl-5-(phosphooxymethyl)pyrimidine + CO + 5'-deoxyadenosine + formate + L-methionine + 3 H(+) [RHEA:24840]
  Cofactors: [4Fe-4S] cluster
  Function: Catalyzes the synthesis of the hydroxymethylpyrimidine phosphate (HMP-P) moiety of thiamine from aminoimidazole ribotide (AIR) in a radical S-adenosyl-L-methionine (SAM)-dependent reaction.
  Evidence for the pathway: by sequence model
